Transcription factor: SOX18 (SRY-box transcription factor 18)
Species: Homo sapiens
Database: CollecTRI
Content: signed transcription factor to target gene interactions collected from curated and text-mined resources

Activated targets (6):
- CLDN5 (claudin 5): ExTRI, GEREDB, NTNU curated; PMID 18065521
- OPRM1 (opioid receptor mu 1): ExTRI, GEREDB, NTNU curated; PMID 11353810, 21198637
- VCAM1 (vascular cell adhesion molecule 1): ExTRI, NTNU curated (sign from the factor's usual mode); PMID 14634005
- MMP7 (matrix metallopeptidase 7): ExTRI, NTNU curated (sign from the factor's usual mode); PMID 22292085
- PROX1 (prospero homeobox 1): ExTRI, GEREDB, NTNU curated; PMID 18931657, 20360386
- DLL4 (delta like canonical Notch ligand 4): ExTRI, NTNU curated; PMID 23818617
